Organism: Ruthia magnifica subsp. Calyptogena magnifica

Sub-pathway: (R)-pantoate from 3-methyl-2-oxobutanoate
Step 1 of 2: 3-methyl-2-oxobutanoate hydroxymethyltransferase, gene panB (Rmag_0415), UniProt A1AW70, EC 2.1.2.11
  (6R)-5,10-methylene-5,6,7,8-tetrahydrofolate + 3-methyl-2-oxobutanoate + H2O = 2-dehydropantoate + (6S)-5,6,7,8-tetrahydrofolate [RHEA:11824]
  Cofactors: Mg(2+)
  Location: Cytoplasm
  Evidence for the pathway: by sequence model

Sub-pathway: beta-alanine from L-aspartate
Step 1 of 1: Aspartate 1-decarboxylase, gene panD (Rmag_0846), UniProt A1AXA6, EC 4.1.1.11
  L-aspartate + H(+) = beta-alanine + CO2 [RHEA:19497]
  Cofactors: pyruvate
  Location: Cytoplasm
  Function: Catalyzes the pyruvoyl-dependent decarboxylation of aspartate to produce beta-alanine.
  Evidence for the pathway: by sequence model

Sub-pathway: (R)-pantothenate from (R)-pantoate and beta-alanine
Step 1 of 1: Pantothenate synthetase, gene panC (Rmag_0416), UniProt A1AW71, EC 6.3.2.1
  (R)-pantoate + beta-alanine + ATP = (R)-pantothenate + AMP + diphosphate + H(+) [RHEA:10912]
  Location: Cytoplasm
  Evidence for the pathway: by sequence model

Pathway: (R)-pantothenate biosynthesis (cofactor biosynthesis) in Ruthia magnifica subsp. Calyptogena magnifica.
